Organism: Homo sapiens
EC: 5.6.2.-
Specific function: Putative DNA helicase (By similarity).
Domains: Helicase_C_2 (PF13307)

Associated metabolites:
Adenosine triphosphate; Water; ADP; Phosphate

Gene Ontology:
Cellular component: nucleolus
Molecular function: RNA binding; DNA binding; ATP-dependent DNA helicase activity; ATP binding

Protein: Putative ATP-dependent RNA helicase DDX11-like protein 8 (gene DDX11L8, UniProt A8MPP1, HMDBP11653); also called DEAD/H box protein 11-like 8